dimethylsulfoniopropanoate degradation II (cleavage)

Organisms with evidence: Marinomonas sp. MWYL1
Source: MetaCyc

Identifier: PWY-6056
Synonyms: DMSP degradation; dimethylsulfoniopropionate degradation II (cleavage)
Pathway class: Dimethylsulfoniopropanoate Degradation
Expected taxonomic range: Bacteria

Reactions in order:
1. dimethylsulfoniopropanoate + acetyl-CoA + H2O => 3-hydroxypropanoyl-CoA + acetate + dimethyl sulfide + H+ (EC 2.3.1.-; RXN-9760)
   enzyme: Dimethylsulfoniopropioyl-CoA synthase [Marinomonas sp. MWYL1], encoded by dddD (Mmwyl1_4041)

Genes (1): dddD
